EC 6.2.1.16: acetoacetate-CoA ligase (BRENDA) (part 1 of 2)
Reaction: ATP + acetoacetate + CoA = AMP + diphosphate + acetoacetyl-CoA
Class: Ligases > Forming carbon-sulfur bonds > Acid-thiol ligases
Synonyms: Acetoacetyl-CoA synthetase, Synthetase, acetoacetyl coenzyme A, Acetoacetyl CoA synthetase, Acetoacetyl-CoA ligase, Acetoacetyl-CoA synthase, Acetoacetyl-coenzyme A synthetase, Acetoacetate--CoA ligase, AACS, Aacl, SlAacS, acsA1
KEGG pathways: Butanoate metabolism; Valine, leucine and isoleucine degradation
MetaCyc pathways: 2-deoxy-D-ribose degradation II

Protein:
- Rattus norvegicus, Zoogloea ramigera, Zoogloea ramigera 1-16-M / ATCC 19623, Homo sapiens, Sinorhizobium meliloti, Mus musculus, Mus musculus ddY [Ito 1984, Bergstrom 1985a, Fukui 1982, Bergstrom 1985b, Stern 1971, Bergstrom 1984, Aneja 2002, Yamasaki 2005, Yamasaki 2007, Hasegawa 2008, Aguilo 2010, Hasegawa 2012a, Hasegawa 2012b]
- Sprague-Dawley strain; Rattus norvegicus, Rattus norvegicus Sprague-Dawley [Nakamoto 1999]
- female, Sprague-Dawley strain; Rattus norvegicus, Rattus norvegicus Sprague-Dawley [Sato 2002]
- female, strain Sprague-Dawley; Rattus norvegicus, Rattus sp. [Iwahori 2000]
- gene aacS; Streptomyces lividans [Tucker 2013]
- gene aacl; Rattus norvegicus [Harada 2008]
- AACS (Q86V21); Homo sapiens [Hasegawa 2018]
- AACS (Q86V21) (89% homology with AACS from rat); Homo sapiens [Ohgami 2003]
- Aacs (Q9D2R0); Mus musculus, Mus musculus ddY [Hasegawa 2014, Hasegawa 2016]
- Aacs (Q9JMI1); Rattus norvegicus [Ohnuki 2005]
- acsA2 (Q9Z3R3) (strain Rm 11134); Sinorhizobium meliloti [Cai 2000]
- D6EQU8; Streptomyces lividans, Streptomyces lividans TK24 [McQualter 2015]

Natural substrates and products:
- AACS in adipose tissue plays an important role in utilizing ketone bodies for the fatty acid-synthesis during adipose tissue development; Rattus norvegicus [Yamasaki 2005]
- AACS promoter activity is controlled mainly by C/EBP? during adipogenesis; Mus musculus [Hasegawa 2008]
- SlAacS is a bona fide acetoacetyl-CoA synthetase, an AMP-forming acyl-CoA synthetase; Streptomyces lividans, Streptomyces lividans TK24 [Tucker 2013]
- enzyme normally functions in the re-utilization of some of the acetoacetate produced within the mitochondrion as well as that reaching the cytoplasm; Rattus norvegicus [Stern 1971]
- primary role of acetoacetate as a substrate in lipogenesis is to promote cholesterol biosynthesis. Regulation of acetoacetyl-CoA synthetase is synchronized with the regulation of cholesterol biosynthesis; Rattus norvegicus [Bergstrom 1984]
- ATP + acetoacetate + CoA -> AMP + diphosphate + acetoacetyl-CoA; Rattus norvegicus, Mus musculus, Mus musculus ddY, Streptomyces lividans, Streptomyces lividans TK24, Homo sapiens [Harada 2008, Hasegawa 2012a, Tucker 2013, Hasegawa 2014, Hasegawa 2018, Hasegawa 2016, McQualter 2015]

Substrates and products:
- ATP + acetate + CoA -> AMP + diphosphate + acetyl-CoA (45% of the activity relative to acetoacetate); Rattus norvegicus [Bergstrom 1985a]
- ATP + acetoacetate + CoA -> AMP + diphosphate + acetoacetyl-CoA; Homo sapiens, Rattus norvegicus, Zoogloea ramigera, Zoogloea ramigera 1-16-M / ATCC 19623, Rattus norvegicus Sprague-Dawley, Sinorhizobium meliloti [Bergstrom 1985b, Stern 1971, Bergstrom 1984, Sato 2002, Ohgami 2003, Nakamoto 1999, Cai 2000, Aneja 2002, Yamasaki 2007]
- ATP + acetoacetate + CoA -> AMP + diphosphate + acetoacetyl-CoA (no activity with GTP and CTP); Rattus norvegicus [Bergstrom 1985a]
- ATP + acetoacetate + CoA -> AMP + diphosphate + acetoacetyl-CoA (no activity with GTP, UTP, CTP or ADP); Rattus norvegicus, Zoogloea ramigera, Zoogloea ramigera 1-16-M / ATCC 19623 [Ito 1984, Fukui 1982]
- ATP + acetoacetate + CoA -> AMP + diphosphate + acetoacetyl-CoA (r); Zoogloea ramigera, Zoogloea ramigera 1-16-M / ATCC 19623 [Fukui 1982]
- ATP + L-3-hydroxybutanoate + CoA -> AMP + diphosphate + L-3-hydroxybutyryl-CoA (20% of the activity relative to acetoacetate); Rattus norvegicus [Bergstrom 1985a]
- ATP + L-3-hydroxybutanoate + CoA -> AMP + diphosphate + L-3-hydroxybutyryl-CoA (48% of the activity relative to acetoacetate); Rattus norvegicus [Ito 1984]
- ATP + L-3-hydroxybutanoate + CoA -> AMP + diphosphate + L-3-hydroxybutyryl-CoA (about 15% of the activity relative to ATP); Zoogloea ramigera, Zoogloea ramigera 1-16-M / ATCC 19623 [Fukui 1982]
- ATP + L-3-hydroxybutyrate + CoA -> AMP + diphosphate + L-3-hydroxybutyryl-CoA; Sinorhizobium meliloti [Aneja 2002]

Cofactors:
- ATP; Rattus norvegicus, Mus musculus, Streptomyces lividans, Homo sapiens [Yamasaki 2007, Harada 2008, Hasegawa 2012a, Tucker 2013, Hasegawa 2014, Hasegawa 2018, Hasegawa 2016, McQualter 2015]

Metals and ions:
- absolute requirement for a monovalent cation and a divalent cation; Rattus norvegicus, Zoogloea ramigera [Ito 1984, Fukui 1982]
- Ca2+ (can replace Mg2+ in activation, 26% of the activation relative to Mg2+); Zoogloea ramigera [Fukui 1982]
- Cs+ (can replace K+ in activation); Rattus norvegicus, Zoogloea ramigera [Ito 1984, Fukui 1982]
- K+ (monovalent cation required); Rattus norvegicus, Zoogloea ramigera [Ito 1984, Bergstrom 1985a, Fukui 1982]
- Mg2+; Rattus norvegicus, Zoogloea ramigera [Bergstrom 1985a, Fukui 1982, Harada 2008]
- Mg2+ (required); Rattus norvegicus, Mus musculus, Homo sapiens, Streptomyces lividans [Ito 1984, Hasegawa 2014, Hasegawa 2018, McQualter 2015]
- Mn2+ (96% of the activation relative to Mg2+); Zoogloea ramigera [Fukui 1982]
- Mn2+ (can replace Mg2+ in activation); Rattus norvegicus, Zoogloea ramigera [Ito 1984, Fukui 1982]
- NH4+ (can replace K+ in activation); Rattus norvegicus, Zoogloea ramigera [Ito 1984, Fukui 1982]
- Ni2+ (21% of the activation relative to Mg2+); Zoogloea ramigera [Fukui 1982]
- Ni2+ (can replace Mg2+ in activation); Rattus norvegicus, Zoogloea ramigera [Ito 1984, Fukui 1982]
- Rb+ (can replace K+ in activation); Rattus norvegicus, Zoogloea ramigera [Ito 1984, Fukui 1982]

Activators (+):
- Tris (stimulates); Rattus norvegicus [Bergstrom 1985a]

Inhibitors (-):
- Streptomyces lividans GCN5-typeN-acetyltransferase SlPatA acetylates the enzyme at the active-site residue Lys617, the acetylation inactivates the enzyme, overview. Acetylated SlAacS is deacetylated by a sirtuin-type protein deacetylase; Streptomyces lividans [Tucker 2013]
- AMP (5 mM, 70% inhibition); Rattus norvegicus [Ito 1984]
- diphosphate (10 mM, 70% inhibition); Rattus norvegicus [Ito 1984]
- phosphate; Rattus norvegicus [Bergstrom 1985b]

KM:
- 0.008 mM for acetoacetate; Rattus norvegicus [Ito 1984]
- 0.01 mM for CoA; Rattus norvegicus [Ito 1984]
- 0.033 mM for ATP; Zoogloea ramigera [Fukui 1982]
- 0.06 mM for ATP; Rattus norvegicus [Ito 1984]
- 0.07 mM for acetoacetate; Rattus norvegicus [Bergstrom 1985b]
- 0.075 mM for L-(+)-3-hydroxybutyrate; Rattus norvegicus [Ito 1984]
- 0.076 mM for acetoacetate; Zoogloea ramigera [Fukui 1982]
- 0.091 mM for CoA; Zoogloea ramigera [Fukui 1982]
- 0.3 mM for acetoacetate (pH 8.4); Sinorhizobium meliloti [Aneja 2002]
- 1.4 mM for L(+)-3-hydroxybutyrate; Zoogloea ramigera [Fukui 1982]
- 20 mM for L-3-hydroxybutyrate (pH 8.4); Sinorhizobium meliloti [Aneja 2002]

kcat:
- 5.89 s-1 for acetoacetate (pH 7.5, 30°C, recombinant enzyme); Streptomyces lividans [McQualter 2015]
- 6.43 s-1 for ATP (pH 7.5, 30°C, recombinant enzyme); Streptomyces lividans [McQualter 2015]
- 8.16 s-1 for CoA (pH 7.5, 30°C, recombinant enzyme); Streptomyces lividans [McQualter 2015]

kcat/KM:
- 23.6 mM-1 s-1 for CoA (pH 7.5, 30°C, recombinant enzyme); Streptomyces lividans [McQualter 2015]
- 26.6 mM-1 s-1 for acetoacetate (pH 7.5, 30°C, recombinant enzyme); Streptomyces lividans [McQualter 2015]
- 32.4 mM-1 s-1 for ATP (pH 7.5, 30°C, recombinant enzyme); Streptomyces lividans [McQualter 2015]

Specific activity:
- in male rat liver, specific activity reaches a maximum at 4 weeks of age, then gradually decreases, in female rats, the maximum activity is reached at 6 weeks of age, and it is 3fold higher than in males; Rattus norvegicus [Nakamoto 1999]
- streptozotocin-induced diabetes results in a decrease in acetoacetyl-CoA synthetase specific activity in rat liver, but not in other acetoacetyl-CoA synthetase containing tissues, e.g kidney, lung or brain, hepatic acetoacetyl-CoA synthetase activity is 8fold higher in rats fed with cholestyramine and pravastatin; Rattus norvegicus [Sato 2002]
- 0.00424 µmol/min/mg (22°C, pH 8.0); Sinorhizobium meliloti [Cai 2000]
- 2.3 µmol/min/mg; Rattus norvegicus [Ito 1984]
- 2.63 µmol/min/mg; Rattus norvegicus [Ito 1984]
- 4.91-6.8 µmol/min/mg (purified recombinant enzyme, pH 7.5, 30°C); Streptomyces lividans [McQualter 2015]
- 52.2 µmol/min/mg; Zoogloea ramigera [Fukui 1982]

Function:
- in addition to the two catalytic states, additional conformations are observed crystallographically that likely play a role in allowing access and egress of substrates and products from the relatively buried active site. The enzyme shows conformational flexibility. Structure-function analysis, overview. The C-terminal domain undergoes a large conformational change in the catalytic mechanism of acyl-CoA synthetases, the C-terminal extension is important for catalytic activity, structure comparisons. One region from the N-terminal domain interacts is the so-called P-loop, a glycine-, serine-, and threonine-rich region that interacts with the phosphates of ATP. This P-loop adopts multiple conformations in the different crystal structures and may play an important role in the release of PPi and trigger the conformational change. Specifically, the main chain carbonyls of Ser272, Gly274, and Gly277 form direct or water-mediated hydrogen bonds with Asn637 and Ser640. Asn637 also interacts directly with Arg183 and Asp187, while the carbonyl of Gly639 and the carbonyl and side chain oxygens of Ser640 interact with Ser184, Asp187, and Arg188.; Streptomyces lividans [McQualter 2015]
- site-specific cleavage at residue Asn547 of acetoacetyl-CoA synthetase by legumain, a lysosomal asparaginyl endopeptidase. The cleaved form of AACS (1-547) loses the ability to convert acetoacetate to acetoacetyl-CoA; Mus musculus [Hasegawa 2016]
- transcription mechanism of AACS, expression of AACS is regulated by cholesterol depletion, overview; Mus musculus [Hasegawa 2012a]
- malfunction (knockdown of AACS inhibits differentiation of 3T3-L1 cells and suppresses expression of the adipocyte markers, peroxisome proliferator-activated receptor gamma and CCAAT/enhancer binding protein alpha); Mus musculus [Hasegawa 2012b]
- malfunction (knockdown of SREBP-2, which orchestrates cholesterol synthesis, results in the downregulation of AACS mRNA levels. Knockdown of AACS results in a decrease in histone deacetylase 9, associated with gene silencing); Homo sapiens [Hasegawa 2018]
- malfunction (overexpression of recombinant mutants N500Q, N503Q, or N547Q, as well as of the wild-type enzyme, increases the ketone body-utilizing activity of HEK-293 cells, but that of N545Q does not. Overexpression of wild-type AACS, N500Q, or N503Q has no effect on legumain activity, but mutations N545Q and N547Q significantly reduce the activity compared to wild-type); Mus musculus [Hasegawa 2016]
- metabolism (AACS is involved in the pathway of ketone body metabolism, overview); Mus musculus [Hasegawa 2012a]
- metabolism (Legumain is involved in the cleavage of AACS in the kidney, suggesting that AACS is degraded by the lysosomal pathway); Mus musculus [Hasegawa 2014]
- metabolism (acetoacetyl-CoA synthetase (AACS) is responsible for the synthesis of cholesterol and fatty acids. It is cleaved by legumain, a lysosomal asparaginyl endopeptidase. Asn547 is the specific cleavage site of AACS in mouse livers. The cleaved form of AACS (1-547) loses the ability to convert acetoacetate to acetoacetyl-CoA. Overexpression of the cleaved form of AACS (1-547) increases the protein expression of caveolin-1, the principal component of the caveolae. Cleavage of AACS by legumain is critical for the regulation of enzymatic activity and results in gain-of-function changes); Mus musculus [Hasegawa 2016]
- physiological function (AACS plays an important role in cholesterol homeostasis); Mus musculus [Hasegawa 2012a]
- physiological function (acetoacetyl-CoA synthetase (AACS) is a ketone body-utilizing enzyme and is responsible for the synthesis of cholesterol and fatty acids. Overexpression of wild-type AACS and AACS (1-547) increased the protein expression of caveolin-1, a scaffolding protein and the principal component of the caveolae, in the cytosol of liver cells. Enzyme AACS has a unique role in caveolae/lipid rafts); Mus musculus [Hasegawa 2016]
- physiological function (acetoacetyl-CoA synthetase (AACS) is the enzyme responsible for cholesterol and fatty acid synthesis in the cytosol. AACS has an important role in normal neuronal development. Specificity protein 1 (Sp1) regulates gene expression of AACS in Neuro-2a cells and ketone body utilization affects the balance of histone acetylation); Homo sapiens [Hasegawa 2018]
- physiological function (acetoacetyl-CoA synthetase activates ketone bodies and incorporates them into cholesterol and fatty acids in the cytosol of lipogenic tissue); Homo sapiens [Aguilo 2010]
- physiological function (acetoacetyl-CoA synthetase activity is required for growth of Streptomyces lividans on acetoacetate and is controlled by a protein acetyltransferase with unique domain organization); Streptomyces lividans [Tucker 2013]
- physiological function (hydrodynamics-based gene transduction shows that overexpression of AACS (1547) increases the protein expression of caveolin-1, the principal component of the caveolae. Cleavage of AACS by legumain is critical for the regulation of enzymatic activity and results in gain-of-function changes); Mus musculus [Hasegawa 2016]
- physiological function (in the cytosol, acetoacetate is converted to acetoacetyl-CoA by acetoacetyl-CoA synthetase (AACS) for the synthesis of cholesterol and fatty acids. Acetoacetyl-CoA synthetase is a ketone body-utilizing enzyme, which is responsible for the synthesis of cholesterol and fatty acids from ketone bodies in lipogenic tissues, such as the liver and adipocytes. Enzyme AACS is posttranslationally regulated, being cleaved at a specific site in the kidney); Mus musculus [Hasegawa 2014]
- physiological function (the enzyme has a crucial role in the mechanism of 3T3-L1 differentiation); Mus musculus [Hasegawa 2012b]

Expression:
- specificity protein 1 (Sp1) regulates gene expression of AACS in Neuro-2a cells, investigation of promoter activity of AACS, overview; Homo sapiens [Hasegawa 2018]
- the human AACS promoter is a PPARgamma target gene. Nuclear receptor PPARgamma is recruited to the AACS promoter by direct interaction with Sp1; Homo sapiens [Aguilo 2010]
- up-regulated (peroxisome-proliferator-activated receptor gamm, PPARgamma, induces AACS and adipogenesis. A PPAR-responsive element, PPRE-independent mechanism might be involved in PPARgamma-mediated AACS gene expression. PPARgamma-dependent activation of the human AACS gene is mediated by the GC boxes); Homo sapiens [Aguilo 2010]
- up-regulated (specificity protein 1 (Sp1) binds to the Sp1 binding site on the promoter region of AACS. Overexpression of Sp1 increases AACS mRNA levels); Homo sapiens [Hasegawa 2018]
- up-regulated (treatment of hepatocytes with U18666A results in the upregulation of AACS gene expression); Mus musculus [Hasegawa 2012a]

Localisation:
- cytoplasm; Rattus norvegicus, Mus musculus [Stern 1971, Bergstrom 1984, Hasegawa 2012b]
- cytosol; Rattus norvegicus, Homo sapiens, Rattus sp., Mus musculus [Bergstrom 1985a, Bergstrom 1985b, Iwahori 2000, Yamasaki 2005, Aguilo 2010, Hasegawa 2012a, Hasegawa 2014]
- mitochondrion; Rattus norvegicus [Stern 1971]

Source tissue:
- AACS mRNA levels are dramatically increased in mice that are fed hypocholesterolemic agents; Mus musculus [Hasegawa 2012a]
- expression analysis, no expression in skeletal muscle and spleen, overview; Mus musculus [Hasegawa 2008]
- no expression in cerebrum, cerebellum, skeletal muscle, spleen, heart, and lung, expression analysis, overview; Mus musculus [Hasegawa 2014]
- 3T3-L1 cell; Mus musculus [Hasegawa 2008, Hasegawa 2012b]
- adipocyte; Mus musculus, Homo sapiens [Hasegawa 2008, Aguilo 2010, Hasegawa 2014]
- adipocyte (AACS mRNA is preferentially detected in mature adipocytes but not in preadipocytes. AACS mRNA expression in primary preadipocytes increases during the adipocyte differentiation); Rattus norvegicus [Yamasaki 2005]
- adipose tissue; Rattus norvegicus [Bergstrom 1985a, Yamasaki 2007]
- adipose tissue (expression is particularly abundant in white adipose tissue); Homo sapiens [Aguilo 2010]
- adrenal gland; Rattus norvegicus [Bergstrom 1985a]
- brain; Rattus norvegicus [Ohnuki 2005]
- cerebellum (expression of AACS mRNA in the cerebellum is restricted primarily to glial cells); Rattus norvegicus [Ohnuki 2005]
- cerebellum (low expression level); Mus musculus [Hasegawa 2008]
- cerebral cortex (in cerebral cortex expression of AACS mRNA is restricetd to neuronal cells); Rattus norvegicus [Ohnuki 2005]
- cerebrum (low expression level); Mus musculus [Hasegawa 2008]
- commercial preparation; Mus musculus [Hasegawa 2016]
- epididymis; Mus musculus [Hasegawa 2008]
- fibroblast; Homo sapiens [Bergstrom 1985b]
- glial cell (expression of AACS mRNA in the cerebellum is restricted primarily to glial cells); Rattus norvegicus [Ohnuki 2005]
- hepatocyte (primary); Mus musculus [Hasegawa 2012a]
- kidney; Mus musculus [Hasegawa 2008, Hasegawa 2016]
- kidney (the short form of an AACS band is detected in the kidney); Mus musculus [Hasegawa 2014]
- liver; Rattus norvegicus, Mus musculus [Ito 1984, Bergstrom 1985b, Stern 1971, Bergstrom 1984, Hasegawa 2012a, Hasegawa 2014, Hasegawa 2016]
- liver (diurnal variation of activity with the peak in the middle of the dark cycle. Activity level is higher in femals than in males); Rattus norvegicus [Bergstrom 1985a]
- liver (very low expression level); Mus musculus [Hasegawa 2008]
- lung (very low expression level); Mus musculus [Hasegawa 2008]
- mammary gland (lactating); Rattus norvegicus [Bergstrom 1985a]
- Neuro-2a cell; Homo sapiens [Hasegawa 2018]
- neuroblastoma cell; Homo sapiens [Hasegawa 2018]
- neuron (in cerebral cortex expression of AACS mRNA is restricetd to neuronal cells); Rattus norvegicus [Ohnuki 2005]
- spinal cord (low expression level); Mus musculus [Hasegawa 2008]
- white adipose tissue; Mus musculus [Hasegawa 2008]
- white adipose tissue (AACS gene expression is particularly abundant in white adipose tissue, as it is induced during adipocyte differentiation); Homo sapiens [Aguilo 2010]

Post-translational modification:
- acetylation (Streptomyces lividans GCN5-typeN-acetyltransferase SlPatA acetylates the enzyme at the active-site residue Lys617, the acetylation inactivates the enzyme, overview. Acetylated SlAacS is deacetylated by a sirtuin-type protein deacetylase. SlAacS acetylation/deacetylation may represent a conserved mechanism for regulation of acetoacetyl-CoA synthetase activity in all domains of life); Streptomyces lividans [Tucker 2013]
- proteolytic modification (enzyme AACS is posttranslationally regulated, being cleaved at a specific site in the kidney. In vivo cleavage of enzyme AACS by legumain in HEK 293 cells generates the 55 kDa product from AACS. Incubation of recombinant AACS with recombinant legumain results in the degradation of AACS, optimally at pH 4.5. Knockdown of legumain with short-hairpin RNA against legumain using the hydrodynamics method leads to a decrease in the 55 kDa band of AACS in mouse kidney. Legumain is involved in the processing of AACS through the lysosomal degradation pathway in the kidney. Suppression of legumain results in a decrease in the cleaved form of AACS protein, and an increase in the full-length form of AACS protein. Legumain is involved in the cleavage of AACS in the kidney, suggesting that AACS is degraded by the lysosomal pathway); Mus musculus [Hasegawa 2014]
- proteolytic modification (site-specific cleavage at residue AACS Asn503 and Asn547 of acetoacetyl-CoA synthetase by recombinant autoactivated legumain, a lysosomal asparaginyl endopeptidase, at pH 5.0 and 30°C. The cleaved form of AACS (1-547) loses the ability to convert acetoacetate to acetoacetyl-CoA. AACS is cleaved by legumain in the liver and the kidney to give two primary bands of approximately 56 kDa and 48 kDa, AACS (1-547) and AACS (1-503) are approximately 56 kDa and 55 kDa, respectively. The cleavage site for the formation of the 56-kDa product is located in the C-terminal side region from amino acid 487, whereas that of the 48-kDa product is located in the N-terminal side region from amino acid 468); Mus musculus [Hasegawa 2016]

Variants:
- enzyme downregulation by shAACS targeted lentivirus expression in 3T3-L1 cells; Mus musculus [Hasegawa 2012b]
- expression of a Streptomyces mevalonate pathway gene cluster starting from HMG-CoA synthase and including isopentenyl diphosphate isomerase, idi, type 2 gene and the yeast idi type 1 and rat acetoacetate-CoA ligase genes in Escherichia coli, overview; Rattus norvegicus [Harada 2008]
- N320Q (site-directed mutagenesis, the mutant is not cleaved by legumain); Mus musculus [Hasegawa 2016]
- N449Q (site-directed mutagenesis, the mutant is not cleaved by legumain); Mus musculus [Hasegawa 2016]
- N500Q (site-directed mutagenesis, the mutant is cleaved by legumain); Mus musculus [Hasegawa 2016]
- N503Q (site-directed mutagenesis, the mutant iscleaved by legumain, but the mutation abolishes the formation of the 56-kDa band through cleavage by legumain); Mus musculus [Hasegawa 2016]
- N545Q (site-directed mutagenesis, catalytically inactive mutant, that is cleaved by legumain); Mus musculus [Hasegawa 2016]
- N547Q (site-directed mutagenesis, the mutant iscleaved by legumain, but the mutation abolishes the formation of the 56-kDa band through cleavage by legumain); Mus musculus [Hasegawa 2016]

Subunits:
- x * 75143, deduced from DNA sequence; Homo sapiens [Ohgami 2003]
- monomer (1 * 71000, SDS-PAGE); Rattus norvegicus [Ito 1984]
- monomer (1 * 72000, SDS-PAGE); Zoogloea ramigera [Fukui 1982]

Molecular weight:
- 100000 Da (gel filtration); Rattus norvegicus [Bergstrom 1985a]
- 71000 Da (1 * 71000, SDS-PAGE); Rattus norvegicus [Ito 1984]
- 71000 Da (gel filtration); Rattus sp. [Iwahori 2000]
- 72000 Da; Sinorhizobium meliloti [Aneja 2002]
- 72000 Da (gel filtration); Zoogloea ramigera [Fukui 1982]
- 72000 Da (predicted by the amino acid sequence); Sinorhizobium meliloti [Cai 2000]
- 75143 Da (x * 75143, deduced from DNA sequence); Homo sapiens [Ohgami 2003]
- 80000 Da (gel filtration); Rattus norvegicus [Ito 1984]

pH optimum:
- 6.5-7.4; Rattus norvegicus [Ito 1984]
- 7 (assay at); Mus musculus [Hasegawa 2016]
- 7 (formation of acetoacetate); Zoogloea ramigera [Fukui 1982]
- 7 (phosphate buffer); Rattus norvegicus [Bergstrom 1985a]
- 7.5; Rattus norvegicus [Bergstrom 1985b]
- 7.5 (Hepes buffer); Rattus norvegicus [Bergstrom 1985a]
- 7.5 (assay at); Streptomyces lividans [McQualter 2015]
- 8.4 (activation of acetoacetate); Zoogloea ramigera [Fukui 1982]

pH range:
- 6-9 (pH 6.0: about 30% of maximal activity, pH 9.0: about 65% of maximal activity); Rattus norvegicus [Bergstrom 1985b]
- 6.2-8.6 (about 65% of maximal activity at pH 6.2 and 8.6); Rattus norvegicus [Ito 1984]

Temperature optimum:
- 30 °C (assay at); Mus musculus, Streptomyces lividans [Hasegawa 2016, McQualter 2015]

Thermal stability:
- 1 d, 30% loss of activity, in absence of glycerol; Zoogloea ramigera [Fukui 1982]
- 30 °C (1 d, 70% loss of activity, in absence of glycerol); Zoogloea ramigera [Fukui 1982]

Stability:
- 40% loss of activity on freezing and thawing without glycerol; Rattus norvegicus [Ito 1984]
- acetoacetyl-CoA synthetase (AACS) is cleaved by legumain, a lysosomal asparaginyl endopeptidase. Asn547 is the specific cleavage site of AACS in mouse livers. The cleaved form of AACS (1-547) loses the ability to convert acetoacetate to acetoacetyl-CoA; Mus musculus [Hasegawa 2016]
- in presence of 10% glycerol the enzyme can be frozen and thawed ten times without loss of activity; Zoogloea ramigera [Fukui 1982]
- in presence of 5% glycerol the enzyme can be frozen and thawed five times without loss of activity; Rattus norvegicus [Ito 1984]

Storage:
- -20°C, 0.07 mg/ml enzyme, 10 mM Tris/HCl buffer, pH 7.5, 50% glycerol, 10 mM 2-mercaptoethanol, stable for at least 1 month; Zoogloea ramigera [Fukui 1982]
- -20°C, 0.1 mg/ml enzyme, 10 mM Tris-HCl, pH 7.5, 50% glycerol, 10 mM 2-mercaptoethanol, stable for at least 3 months; Rattus norvegicus [Ito 1984]

Crystal structure:
- purified recombinant enzyme SlAacS complexed with AMP and acetoacetate, hanging drop vapor diffusion method, mixing of 11 mg/ml protein and 1.5fold molar excess of buffered AMP and acetoacetate with a reservoir solution containing 0.7-1.2M K3citrate and 50 mM BTP-HCl, pH 7.0, 14°C, 1 week, X-ray diffraction structure determination and analysis, molecular replacement using full-length Salmonella enterica acetyl-CoA synthetase, PDB ID1PG4, stripped of waters and cofactors/substrates as search model; Streptomyces lividans [McQualter 2015]

Cloning:
- AACS DNa and amino acid sequence determination and analysis, and promoter identification and cloning, the human AACS promoter is a peroxisome-proliferator-activated receptor gamm, PPARgamma, target gene, the nuclear receptor is recruited to the AACS promoter by direct interaction with stimulating protein-1, Sp-1; Homo sapiens [Aguilo 2010]
- DNA and amino acid sequence determination, expression in Escherichia coli JM109, the engineered strain utilizes acetoacetate and can synthesize carotenoids, e.g. alpha-humulene, effectively, overview; Rattus norvegicus [Harada 2008]
- expressed in Escherichia coli; Sinorhizobium meliloti [Aneja 2002]
- expression of a cDNA isolated from human carcinoma HepG2 in Escherichia coli; Homo sapiens [Ohgami 2003]
- gene AACS, analysis of the transcriptional mechanism of AACS in Neuro-2a neuroblastoma cells. The minimal core promoter of the mouse AACS gene is located in a region with 110 bps upstream from the transcription start site. Mutagenesis studies show that the Sp1 binding site is crucial for AACS promoter activity. Sp1 binds to the Sp1 binding site on the promoter region of AACS. Overexpression of Sp1 increases AACS mRNA levels. Real-time PCR enzyme expression analysis. Functional analysis of the 5'-flanking region of AACS in Neuro-2a cells; Homo sapiens [Hasegawa 2018]
- gene Aacs, cloning and recombinant expression of FLAG-tagged enzyme in Lenti-X-293T cells. AACS and legumain are transiently expressed in HEK-293 cells; Mus musculus [Hasegawa 2014]
- gene aacS, expression in Escherichia coli and complementation of a deficiency in atoDA, encoding acetyl-CoA:acetotacetate CoA transferase, EC 2.8.3.8, in Escherichia coli strain DELtaatoDA DELTAcobB DELTApka; Streptomyces lividans [Tucker 2013]
- gene Aacs, recombinant expression of FLAG-tagged enzyme in Lenti-X-293T cells, overexpression of wild-type and mutant enzymes in HEK-293 cells; Mus musculus [Hasegawa 2016]
- recombinant enzyme expression; Streptomyces lividans [McQualter 2015]

References:
[Ito 1984] Ito, M.; Fukui, T.; Kamokari, M.; Saito, T.; Tomita, K. Purification and characterization of acetoacetyl-CoA synthetase from rat liver (1984), Biochim. Biophys. Acta, 794, 183-193.
[Bergstrom 1985a] Bergstrom, J.D.; Edmond, J. Rat liver acetoacetyl-CoA synthetase (1985), Methods Enzymol., 110, 3-9.
[Fukui 1982] Fukui, T.; Ito, M.; Tomita, K. Purification and characterization of acetoacetyl-CoA synthetase from Zoogloea ramigera 1-16-M (1982), Eur. J. Biochem., 127, 423-428.
[Bergstrom 1985b] Bergstrom, J.D.; Edmond, J. A radiochemical assay for acetoacetyl-CoA synthetase (1985), Anal. Biochem., 149, 358-364.
[Stern 1971] Stern, J.R. A role of acetoacetyl-CoA synthetase in acetoacetate Utilization by rat liver cell fractions (1971), Biochem. Biophys. Res. Commun., 44, 1001-1007.
[Bergstrom 1984] Bergstrom, J.D.; Wong, G.A.; Edwards, P.A.; Edmond, J. The regulation of acetoacetyl-CoA synthetase activity by modulators of cholesterol synthesis in vivo and the utilization of acetoacetate for cholesterogenesis (1984), J. Biol. Chem., 259, 14548-14553.
[Sato 2002] Sato, H.; Takahashi, N.; Nakamoto, M.; Ohgami, M.; Yamazaki, M.; Fukui, T. Effects of streptozotocin-induced diabetes on acetoacetyl-CoA synthetase activity in rats (2002), Biochem. Pharmacol., 63, 1851-1855.
[Ohgami 2003] Ohgami, M.; Takahashi, N.; Yamasaki, M.; Fukui, T. Expression of acetoacetyl-CoA synthetase, a novel cytosolic ketone body-utilizing enzyme, in human brain (2003), Biochem. Pharmacol., 65, 989-994.
[Nakamoto 1999] Nakamoto, M.; Takahashi, N.; Iwahori, A.; Sato, H.; Fukui, T. Effects of development on acetoacetyl-CoA synthetase biosynthesis in rat liver (1999), Biol. Pharm. Bull., 22, 981-983.
[Iwahori 2000] Iwahori, A.; Takahashi, N.; Nakamoto, M.; Iwama, M.; Fukui, T. cDNA-derived amino acid sequence of acetoacetyl-CoA synthetase from rat liver (2000), FEBS LETT., 466, 239-243.
[Cai 2000] Cai, G.Q.; Driscoll, B.T.; Charles, T.C. Requirement for the enzymes acetoacetyl coenzyme A synthetase and poly-3-hydroxybutyrate (PHB) synthase for growth of Sinorhizobium meliloti on PHB cycle intermediates (2000), J. BACTERIOL., 182, 2113-2118.
[Aneja 2002] Aneja, P.; Dziak, R.; Cai, G.Q.; Charles, T.C. Identification of an acetoacetyl coenzyme A synthetase-dependent pathway for utilization of L-(+)-3-hydroxybutyrate in Sinorhizobium meliloti (2002), J. BACTERIOL., 184, 1571-1577.
[Yamasaki 2005] Yamasaki, M.; Hasegawa, S.; Suzuki, H.; Hidai, K.; Saitoh, Y.; Fukui, T. Acetoacetyl-CoA synthetase gene is abundant in rat adipose, and related with fatty acid synthesis in mature adipocytes (2005), Biochem. Biophys. Res. Commun., 335, 215-219.
[Ohnuki 2005] Ohnuki, M.; Takahashi, N.; Yamasaki, M.; Fukui, T. Different localization in rat brain of the novel cytosolic ketone body-utilizing enzyme, acetoacetyl-CoA synthetase, as compared to succinyl-CoA:3-oxoacid CoA-transferase (2005), Biochim. Biophys. Acta, 1729, 147-153.
[Yamasaki 2007] Yamasaki, M.; Hasegawa, S.; Kitani, T.; Hidai, K.; Fukui, T. Differential effects of obesity on acetoacetyl-CoA synthetase gene in rat adipose tissues (2007), Eur. J. Lipid Sci. Technol., 109, 617-622.
[Harada 2008] Harada, H.; Yu, F.; Okamoto, S.; Kuzuyama, T.; Utsumi, R.; Misawa, N. Efficient synthesis of functional isoprenoids from acetoacetate through metabolic pathway-engineered Escherichia coli (2008), Appl. Microbiol. Biotechnol., 81, 915-925.
[Hasegawa 2008] Hasegawa, S.; Yamasaki, M.; Inage, T.; Takahashi, N.; Fukui, T. Transcriptional regulation of ketone body-utilizing enzyme, acetoacetyl-CoA synthetase, by C/EBPalpha during adipocyte differentiation (2008), Biochim. Biophys. Acta, 1779, 414-419.
[Aguilo 2010] Aguilo, F.; Camarero, N.; Relat, J.; Marrero, P.F.; Haro, D. Transcriptional regulation of the human acetoacetyl-CoA synthetase gene by PPARgamma (2010), Biochem. J., 427, 255-264.
[Hasegawa 2012a] Hasegawa, S.; Noda, K.; Maeda, A.; Matsuoka, M.; Yamasaki, M.; Fukui, T. Acetoacetyl-CoA synthetase, a ketone body-utilizing enzyme, is controlled by SREBP-2 and affects serum cholesterol levels (2012), Mol. Genet. Metab., 107, 553-560.
[Hasegawa 2012b] Hasegawa, S.; Ikeda, Y.; Yamasaki, M.; Fukui, T. The role of acetoacetyl-CoA synthetase, a ketone body-utilizing enzyme, in 3T3-L1 adipocyte differentiation (2012), Biol. Pharm. Bull., 35, 1980-1985.
[Tucker 2013] Tucker, A.C.; Escalante-Semerena, J.C. Acetoacetyl-CoA synthetase activity is controlled by a protein acetyltransferase with unique domain organization in Streptomyces lividans (2013), Mol. Microbiol., 87, 152-167.
[Hasegawa 2014] Hasegawa, S.; Yamasaki, M.; Fukui, T. Degradation of acetoacetyl-CoA synthetase, a ketone body-utilizing enzyme, by legumain in the mouse kidney (2014), Biochem. Biophys. Res. Commun., 453, 631-635 .
[Hasegawa 2018] Hasegawa, S.; Imai, M.; Yamasaki, M.; Takahashi, N.; Fukui, T. Transcriptional regulation of acetoacetyl-CoA synthetase by Sp1 in neuroblastoma cells (2018), Biochem. Biophys. Res. Commun., 495, 652-658 .
[Hasegawa 2016] Hasegawa, S.; Inoue, D.; Yamasaki, M.; Li, C.; Imai, M.; Takahashi, N.; Fukui, T. Site-specific cleavage of acetoacetyl-CoA synthetase by legumain (2016), FEBS Lett., 590, 1592-1601 .
[McQualter 2015] McQualter, R.B.; Petrasovits, L.A.; Gebbie, L.K.; Schweitzer, D.; Blackman, D.M.; Chrysanthopoulos, P.; Hodson, M.P.; Plan, M.R.; Riches, J.D.; Snell, K.D.; Brumbley, S.M.; Nielsen, L.K. The use of an acetoacetyl-CoA synthase in place of a beta-ketothiolase enhances poly-3-hydroxybutyrate production in sugarcane mesophyll cells (2015), Plant Biotechnol. J., 13, 700-707 .